Type: protein
Organism: Homo sapiens

Curated causal relations that act on it:
1. CDC5L (Cell division cycle 5-like protein) up-regulates the activity of [this protein] by binding.
  Evidence (PMID 20467437; Homo sapiens, HeLa cell; 1): hnRNP-M interacts directly with CDC5L and PLRG1 in vivo. we investigated whether the function of hnRNP-M in alternative splicing was affected by the central region mapped as essential for binding to the CDC5L/PLRG1 proteins. We conclude that loss of the CDC5L/PLRG1 interaction domain in hnRNP-M correlates with a loss of ability to modulate alternative splice site selection in this assay.
2. PLRG1 (Pleiotropic regulator 1) up-regulates the activity of [this protein] by binding.
  Evidence (PMID 20467437; Homo sapiens, HeLa cell; 1): hnRNP-M interacts directly with CDC5L and PLRG1 in vivo. we investigated whether the function of hnRNP-M in alternative splicing was affected by the central region mapped as essential for binding to the CDC5L/PLRG1 proteins. We conclude that loss of the CDC5L/PLRG1 interaction domain in hnRNP-M correlates with a loss of ability to modulate alternative splice site selection in this assay.

Regulated entity: HNRNPM
Identifier: P52272
Protein name: Heterogeneous nuclear ribonucleoprotein M